Organism: Mycobacterium bovis (strain BCG / Pasteur 1173P2)

Sub-pathway: D-glyceraldehyde 3-phosphate and acetaldehyde from 2-deoxy-alpha-D-ribose 1-phosphate
Step 2 of 2: Deoxyribose-phosphate aldolase, gene deoC (BCG_0519), UniProt A1KFV2, EC 4.1.2.4
  2-deoxy-D-ribose 5-phosphate = D-glyceraldehyde 3-phosphate + acetaldehyde [RHEA:12821]
  Location: Cytoplasm
  Function: Catalyzes a reversible aldol reaction between acetaldehyde and D-glyceraldehyde 3-phosphate to generate 2-deoxy-D-ribose 5-phosphate.
  Evidence for the pathway: by sequence model

Pathway: 2-deoxy-D-ribose 1-phosphate degradation (carbohydrate degradation) in Mycobacterium bovis (strain BCG / Pasteur 1173P2).
